Enzyme: UDP-4-amino-4-deoxy-L-arabinose aminotransferase
EC 2.6.1.87
Class: Transferases > Transferring nitrogenous groups > Transaminases
Systematic name: UDP-4-amino-4-deoxy-beta-L-arabinose:2-oxoglutarate aminotransferase
Also called: UDP-(beta-L-threo-pentapyranosyl-4''-ulose diphosphate) aminotransferase; UDP-4-amino-4-deoxy-L-arabinose---oxoglutarate aminotransferase; UDP-Ara4O aminotransferase; UDP-L-Ara4N transaminase

Reaction:
  UDP-4-amino-4-deoxy-beta-L-arabinopyranose + 2-oxoglutarate = UDP-beta-L-threo-pentapyranos-4-ulose + L-glutamate

Reactions in KEGG:
  UDP-L-Ara4O + L-Glutamate <=> UDP-L-Ara4N + 2-Oxoglutarate (R07659)

Substrates:
  UDP-4-amino-4-deoxy-beta-L-arabinopyranose; 2-oxoglutarate

Products:
  UDP-beta-L-threo-pentapyranos-4-ulose; L-glutamate

Pathways:
  O-Antigen nucleotide sugar biosynthesis (map00541)
  Metabolic pathways (map01100)

Comment:
  A pyridoxal 5'-phosphate enzyme.

Orthologs:
  UDP-4-amino-4-deoxy-L-arabinose-oxoglutarate aminotransferase (arnB, pmrH, K07806): E. coli arnB

History:
  EC 2.6.1.87 created 2010

References:
  Breazeale SD et al. Origin of lipid A species modified with 4-amino-4-deoxy-L-arabinose in polymyxin-resistant mutants of Escherichia coli. An aminotransferase (ArnB) that generates UDP-4-deoxyl-L-arabinose. J Biol Chem 278:24731-9 (2003) PMID:12704196
  Noland BW et al. Structural studies of Salmonella typhimurium ArnB (PmrH) aminotransferase: a 4-amino-4-deoxy-L-arabinose lipopolysaccharide-modifying enzyme. Structure 10:1569-80 (2002) PMID:12429098
